Organism: Schizosaccharomyces pombe
Source: Gene Ontology annotations (PomBase)

Repressed targets (1):
- tor2 (SPBC216.07c), TORC1 serine/threonine protein kinase Tor2: target of protein serine/threonine kinase inhibitor activity, experiment, during or as part of negative regulation of TORC1 signaling, PMID 39910760

Protein: ecl1
Regulator gene: SPCC70.12c, extender of chronological lifespan protein Ecl1
